MetaCyc pathway: glycolipid desaturation

56 reactions in ModelSEED biochemistry, ordered through shared intermediates.

1. rxn23728 | RXN-1728.c | 1-(9Z-octadecenoyl)-2-hexadecanoyl-3-O-beta-D-galactosyl-sn-glycerol <=> 2 H+ + 1-(9Z-octadecenoyl)-2-(7Z-hexadecenoyl)-3-O-beta-D-galactosyl-sn-glycerol, | EC 1.14.99.-; dG'0 2.0 +/- 0.5 kcal/mol (eQuilibrator)
2. rxn24765 | RXN-8296.c | 1-(9Z-octadecenoyl)-2-(7Z-hexadecenoyl)-3-O-beta-D-galactosyl-sn-glycerol, <=> 2 H+ + 1-(9Z,12Z-octadecadienoyl)-2-(7Z-hexadecenoyl)-3-O-beta-D-galactosyl-sn-glycerol | EC 1.14.99.-; dG'0 2.0 +/- 0.5 kcal/mol (eQuilibrator)
3. rxn24767 | RXN-8297.c | 1-(9Z,12Z-octadecadienoyl)-2-(7Z-hexadecenoyl)-3-O-beta-D-galactosyl-sn-glycerol <=> 2 H+ + 1-(9Z,12Z,15Z-octadecatrienoyl)-2-(7Z-hexadecenoyl)-3-O-beta-D-galactosyl-sn-glycerol | EC 1.14.99.-; dG'0 2.0 +/- 0.5 kcal/mol (eQuilibrator)
4. rxn24789 | RXN-8308.c | 1-(9Z,12Z,15Z-octadecatrienoyl)-2-(7Z-hexadecenoyl)-3-O-beta-D-galactosyl-sn-glycerol <=> 2 H+ + 1-(9Z,12Z,15Z-octadecatrienoyl)-2-(7Z,10Z-hexadecadienoyl)-3-O-beta-D-galactosyl-sn-glycerol | EC 1.14.99.-; dG'0 2.0 +/- 0.5 kcal/mol (eQuilibrator)
5. rxn24791 | RXN-8309.c | 1-(9Z,12Z,15Z-octadecatrienoyl)-2-(7Z,10Z-hexadecadienoyl)-3-O-beta-D-galactosyl-sn-glycerol <=> 2 H+ + 1-(9Z,12Z,15Z-octadecatrienoyl)-2-(7Z,10Z,13Z-hexadecatrienoyl)-3-O-beta-D-galactosyl-sn-glycerol | EC 1.14.99.-; dG'0 2.0 +/- 0.5 kcal/mol (eQuilibrator)
6. rxn24775 | RXN-8301.c | 1-(9Z,12Z-octadecadienoyl)-2-(7Z,10Z,13Z-hexadecatrienoyl)-3-O-beta-D-galactosyl-sn-glycerol <=> 2 H+ + 1-(9Z,12Z,15Z-octadecatrienoyl)-2-(7Z,10Z,13Z-hexadecatrienoyl)-3-O-beta-D-galactosyl-sn-glycerol | EC 1.14.99.-; dG'0 2.0 +/- 0.5 kcal/mol (eQuilibrator)
7. rxn24761 | RXN-8294.c | 1-(9Z-octadecenoyl)-2-hexadecanoyl-3-O-beta-D-galactosyl-sn-glycerol <=> 2 H+ + 1-(9Z,12Z-octadecadienoyl)-2-hexadecanoyl-3-O-beta-D-galactosyl-sn-glycerol | EC 1.14.99.-; dG'0 2.0 +/- 0.5 kcal/mol (eQuilibrator)
8. rxn24763 | RXN-8295.c | 1-(9Z,12Z-octadecadienoyl)-2-hexadecanoyl-3-O-beta-D-galactosyl-sn-glycerol <=> 2 H+ + 1-(9Z,12Z,15Z-octadecatrienoyl)-2-hexadecanoyl-3-O-beta-D-galactosyl-sn-glycerol | EC 1.14.99.-; dG'0 2.0 +/- 0.5 kcal/mol (eQuilibrator)
9. rxn24787 | RXN-8307.c | 1-(9Z,12Z,15Z-octadecatrienoyl)-2-hexadecanoyl-3-O-beta-D-galactosyl-sn-glycerol <=> 2 H+ + 1-(9Z,12Z,15Z-octadecatrienoyl)-2-(7Z-hexadecenoyl)-3-O-beta-D-galactosyl-sn-glycerol | EC 1.14.99.-; dG'0 2.0 +/- 0.5 kcal/mol (eQuilibrator)
10. rxn46947 | unnamed reaction | O2 + 2 H+ + 1-(9Z,12Z,15Z-octadecatrienoyl)-2-(7Z-hexadecenoyl)-3-O-beta-D-galactosyl-sn-glycerol + 2 Reduced-ferredoxins <=> 2 H2O + 1-(9Z,12Z,15Z-octadecatrienoyl)-2-(7Z,10Z-hexadecadienoyl)-3-O-beta-D-galactosyl-sn-glycerol + 2 Oxidized-ferredoxins
11. rxn44431 | unnamed reaction | O2 + 2 H+ + 1-(9Z,12Z,15Z-octadecatrienoyl)-2-(7Z,10Z-hexadecadienoyl)-3-O-beta-D-galactosyl-sn-glycerol + 2 Reduced-ferredoxins <=> 2 H2O + 1-(9Z,12Z,15Z-octadecatrienoyl)-2-(7Z,10Z,13Z-hexadecatrienoyl)-3-O-beta-D-galactosyl-sn-glycerol + 2 Oxidized-ferredoxins
12. rxn24793 | RXN-8310.c | 1,2-(9Z,12Z-octadecadienoyl)-3-O-[alpha-D-galactosyl-(1->6)-O-beta-D-galactosyl]-sn-glycerol <=> 2 H+ + 1-18:3-2-18:2-digalactosyldiacylglycerol | EC 1.14.99.-; dG'0 2.0 +/- 0.5 kcal/mol (eQuilibrator)
13. rxn24795 | RXN-8311.c | 1-18:3-2-18:2-digalactosyldiacylglycerol <=> 2 H+ + 1,2-(9Z,12Z,15Z-octadecatrienoyl)-3-O-[alpha-D-galactosyl-(1->6)-O-beta-D-galactosyl]-sn-glycerol | EC 1.14.99.-; dG'0 2.0 +/- 0.5 kcal/mol (eQuilibrator)
14. rxn24799 | RXN-8314.c | 1-(9Z,12Z-octadecenoyl)-2-(9Z,12Z,15Z-octadecatrienoyl)-3-O-[alpha-D-galactosyl-(1->6)-O-beta-D-galactosyl]-sn-glycerol <=> 2 H+ + 1,2-(9Z,12Z,15Z-octadecatrienoyl)-3-O-[alpha-D-galactosyl-(1->6)-O-beta-D-galactosyl]-sn-glycerol | EC 1.14.99.-; dG'0 2.0 +/- 0.5 kcal/mol (eQuilibrator)
15. rxn24797 | RXN-8313.c | 1,2-(9Z,12Z-octadecadienoyl)-3-O-[alpha-D-galactosyl-(1->6)-O-beta-D-galactosyl]-sn-glycerol <=> 2 H+ + 1-(9Z,12Z-octadecenoyl)-2-(9Z,12Z,15Z-octadecatrienoyl)-3-O-[alpha-D-galactosyl-(1->6)-O-beta-D-galactosyl]-sn-glycerol | EC 1.14.99.-; dG'0 2.0 +/- 0.5 kcal/mol (eQuilibrator)
16. rxn47824 | unnamed reaction | O2 + 2 H+ + 1-(9Z,12Z-octadecenoyl)-2-(9Z,12Z,15Z-octadecatrienoyl)-3-O-[alpha-D-galactosyl-(1->6)-O-beta-D-galactosyl]-sn-glycerol + 2 Reduced-ferredoxins <=> 2 H2O + 1,2-(9Z,12Z,15Z-octadecatrienoyl)-3-O-[alpha-D-galactosyl-(1->6)-O-beta-D-galactosyl]-sn-glycerol + 2 Oxidized-ferredoxins
17. rxn24859 | RXN-8363.c | 1-18:1-2-16:0-digalactosyldiacylglycerol <=> 2 H+ + 1-18:2-2-16:0-digalactosyldiacylglycerol | EC 1.14.99.-; dG'0 2.0 +/- 0.5 kcal/mol (eQuilibrator)
18. rxn24861 | RXN-8364.c | 1-18:2-2-16:0-digalactosyldiacylglycerol <=> 2 H+ + 1-18:3-2-16:0-digalactosyldiacylglycerol | EC 1.14.99.-; dG'0 2.0 +/- 0.5 kcal/mol (eQuilibrator)
19. rxn24863 | RXN-8365.c | 1-16:0-2-18:2-digalactosyldiacylglycerol <=> 2 H+ + 1-16:0-2-18:3-digalactosyldiacylglycerol | EC 1.14.99.-; dG'0 2.0 +/- 0.5 kcal/mol (eQuilibrator)
20. rxn24865 | RXN-8366.c | 1,2-(9Z,12Z-octadecadienoyl)-3-O-beta-D-galactosyl-sn-glycerol <=> 2 H+ + 1-18:3-2-18:2-monogalactosyldiacylglycerol | EC 1.14.99.-; dG'0 2.0 +/- 0.5 kcal/mol (eQuilibrator)
21. rxn24871 | RXN-8369.c | 1-18:3-2-18:2-monogalactosyldiacylglycerol <=> 2 H+ + 1,2-(9Z,12Z,15Z-octadecatrienoyl)-3-O-beta-D-galactosyl-sn-glycerol | EC 1.14.99.-; dG'0 2.0 +/- 0.5 kcal/mol (eQuilibrator)
22. rxn24869 | RXN-8368.c | 1-(9Z,12Z-octadecadienoyl)-2-(9Z,12Z,15Z-octadecatrienoyl)-3-O-beta-D-galactosyl-sn-glycerol <=> 2 H+ + 1,2-(9Z,12Z,15Z-octadecatrienoyl)-3-O-beta-D-galactosyl-sn-glycerol | EC 1.14.99.-; dG'0 2.0 +/- 0.5 kcal/mol (eQuilibrator)
23. rxn24867 | RXN-8367.c | 1,2-(9Z,12Z-octadecadienoyl)-3-O-beta-D-galactosyl-sn-glycerol <=> 2 H+ + 1-(9Z,12Z-octadecadienoyl)-2-(9Z,12Z,15Z-octadecatrienoyl)-3-O-beta-D-galactosyl-sn-glycerol | EC 1.14.99.-; dG'0 2.0 +/- 0.5 kcal/mol (eQuilibrator)
24. rxn43740 | unnamed reaction | O2 + 2 H+ + 1-(9Z,12Z-octadecadienoyl)-2-(9Z,12Z,15Z-octadecatrienoyl)-3-O-beta-D-galactosyl-sn-glycerol + 2 Reduced-ferredoxins <=> 2 H2O + 1,2-(9Z,12Z,15Z-octadecatrienoyl)-3-O-beta-D-galactosyl-sn-glycerol + 2 Oxidized-ferredoxins
25. rxn40976 | unnamed reaction | O2 + 2 H+ + 1,2-(9Z,12Z-octadecadienoyl)-3-O-beta-D-galactosyl-sn-glycerol + 2 Reduced-ferredoxins <=> 2 H2O + 1-(9Z,12Z-octadecadienoyl)-2-(9Z,12Z,15Z-octadecatrienoyl)-3-O-beta-D-galactosyl-sn-glycerol + 2 Oxidized-ferredoxins | EC 1.14.19.35
26. rxn42502 | unnamed reaction | O2 + 2 H+ + 1-(9Z-octadecenoyl)-2-hexadecanoyl-3-O-beta-D-galactosyl-sn-glycerol + 2 Reduced-ferredoxins <=> 2 H2O + 1-(9Z-octadecenoyl)-2-(7Z-hexadecenoyl)-3-O-beta-D-galactosyl-sn-glycerol, + 2 Oxidized-ferredoxins
27. rxn24777 | RXN-8302.c | 1-(9Z-octadecenoyl)-2-(7Z-hexadecenoyl)-3-O-beta-D-galactosyl-sn-glycerol, <=> 2 H+ + 1-(9Z-octadecenoyl)-2-(7Z,10Z-hexadecadienoyl)-3-O-beta-D-galactosyl-sn-glycerol | EC 1.14.99.-; dG'0 2.0 +/- 0.5 kcal/mol (eQuilibrator)
28. rxn24769 | RXN-8298.c | 1-(9Z-octadecenoyl)-2-(7Z,10Z-hexadecadienoyl)-3-O-beta-D-galactosyl-sn-glycerol <=> 2 H+ + 1-(9Z,12Z-octadecadienoyl)-2-(7Z,10Z-hexadecadienoyl)-3-O-beta-D-galactosyl-sn-glycerol | EC 1.14.99.-; dG'0 2.0 +/- 0.5 kcal/mol (eQuilibrator)
29. rxn24771 | RXN-8299.c | 1-(9Z,12Z-octadecadienoyl)-2-(7Z,10Z-hexadecadienoyl)-3-O-beta-D-galactosyl-sn-glycerol <=> 2 H+ + 1-(9Z,12Z,15Z-octadecatrienoyl)-2-(7Z,10Z-hexadecadienoyl)-3-O-beta-D-galactosyl-sn-glycerol | EC 1.14.99.-; dG'0 2.0 +/- 0.5 kcal/mol (eQuilibrator)
30. rxn43467 | unnamed reaction | O2 + 2 H+ + 1-(9Z-octadecenoyl)-2-hexadecanoyl-3-O-beta-D-galactosyl-sn-glycerol + 2 Reduced-ferredoxins <=> 2 H2O + 1-(9Z,12Z-octadecadienoyl)-2-hexadecanoyl-3-O-beta-D-galactosyl-sn-glycerol + 2 Oxidized-ferredoxins
31. rxn24781 | RXN-8304.c | 1-(9Z,12Z-octadecadienoyl)-2-hexadecanoyl-3-O-beta-D-galactosyl-sn-glycerol <=> 2 H+ + 1-(9Z,12Z-octadecadienoyl)-2-(7Z-hexadecenoyl)-3-O-beta-D-galactosyl-sn-glycerol | EC 1.14.99.-; dG'0 2.0 +/- 0.5 kcal/mol (eQuilibrator)
32. rxn24783 | RXN-8305.c | 1-(9Z,12Z-octadecadienoyl)-2-(7Z-hexadecenoyl)-3-O-beta-D-galactosyl-sn-glycerol <=> 2 H+ + 1-(9Z,12Z-octadecadienoyl)-2-(7Z,10Z-hexadecadienoyl)-3-O-beta-D-galactosyl-sn-glycerol | EC 1.14.99.-; dG'0 2.0 +/- 0.5 kcal/mol (eQuilibrator)
33. rxn24785 | RXN-8306.c | 1-(9Z,12Z-octadecadienoyl)-2-(7Z,10Z-hexadecadienoyl)-3-O-beta-D-galactosyl-sn-glycerol <=> 2 H+ + 1-(9Z,12Z-octadecadienoyl)-2-(7Z,10Z,13Z-hexadecatrienoyl)-3-O-beta-D-galactosyl-sn-glycerol | EC 1.14.99.-; dG'0 2.0 +/- 0.5 kcal/mol (eQuilibrator)
34. rxn46993 | unnamed reaction | O2 + 2 H+ + 1-(9Z,12Z-octadecadienoyl)-2-(7Z,10Z,13Z-hexadecatrienoyl)-3-O-beta-D-galactosyl-sn-glycerol + 2 Reduced-ferredoxins <=> 2 H2O + 1-(9Z,12Z,15Z-octadecatrienoyl)-2-(7Z,10Z,13Z-hexadecatrienoyl)-3-O-beta-D-galactosyl-sn-glycerol + 2 Oxidized-ferredoxins
35. rxn43676 | unnamed reaction | O2 + 2 H+ + 1-18:1-2-16:0-digalactosyldiacylglycerol + 2 Reduced-ferredoxins <=> 2 H2O + 1-18:2-2-16:0-digalactosyldiacylglycerol + 2 Oxidized-ferredoxins
36. rxn46136 | unnamed reaction | O2 + 1-18:2-2-16:0-digalactosyldiacylglycerol + Donor-H2 <=> 2 H2O + Acceptor + 1-18:3-2-16:0-digalactosyldiacylglycerol
37. rxn46071 | unnamed reaction | O2 + 2 H+ + 1,2-(9Z,12Z-octadecadienoyl)-3-O-[alpha-D-galactosyl-(1->6)-O-beta-D-galactosyl]-sn-glycerol + 2 Reduced-ferredoxins <=> 2 H2O + 1-(9Z,12Z-octadecenoyl)-2-(9Z,12Z,15Z-octadecatrienoyl)-3-O-[alpha-D-galactosyl-(1->6)-O-beta-D-galactosyl]-sn-glycerol + 2 Oxidized-ferredoxins
38. rxn46775 | unnamed reaction | O2 + 2 H+ + 1,2-(9Z,12Z-octadecadienoyl)-3-O-beta-D-galactosyl-sn-glycerol + 2 Reduced-ferredoxins <=> 2 H2O + 1-18:3-2-18:2-monogalactosyldiacylglycerol + 2 Oxidized-ferredoxins
39. rxn46112 | unnamed reaction | O2 + 2 H+ + 1-18:3-2-18:2-monogalactosyldiacylglycerol + 2 Reduced-ferredoxins <=> 2 H2O + 1,2-(9Z,12Z,15Z-octadecatrienoyl)-3-O-beta-D-galactosyl-sn-glycerol + 2 Oxidized-ferredoxins | EC 1.14.99.35
40. rxn47611 | unnamed reaction | O2 + 2 H+ + 1,2-(9Z,12Z-octadecadienoyl)-3-O-[alpha-D-galactosyl-(1->6)-O-beta-D-galactosyl]-sn-glycerol + 2 Reduced-ferredoxins <=> 2 H2O + 1-18:3-2-18:2-digalactosyldiacylglycerol + 2 Oxidized-ferredoxins
41. rxn42124 | unnamed reaction | O2 + 2 H+ + 1-18:3-2-18:2-digalactosyldiacylglycerol + 2 Reduced-ferredoxins <=> 2 H2O + 1,2-(9Z,12Z,15Z-octadecatrienoyl)-3-O-[alpha-D-galactosyl-(1->6)-O-beta-D-galactosyl]-sn-glycerol + 2 Oxidized-ferredoxins
42. rxn48371 | unnamed reaction | O2 + 2 H+ + 1-16:0-2-18:2-digalactosyldiacylglycerol + 2 Reduced-ferredoxins <=> 2 H2O + 1-16:0-2-18:3-digalactosyldiacylglycerol + 2 Oxidized-ferredoxins
43. rxn24773 | RXN-8300.c | 1-(9Z-octadecenoyl)-2-(7Z,10Z,13Z-hexadecatrienoyl)-3-O-beta-D-galactosyl-sn-glycerol <=> 2 H+ + 1-(9Z,12Z-octadecadienoyl)-2-(7Z,10Z,13Z-hexadecatrienoyl)-3-O-beta-D-galactosyl-sn-glycerol | EC 1.14.99.-; dG'0 2.0 +/- 0.5 kcal/mol (eQuilibrator)
44. rxn24779 | RXN-8303.c | 1-(9Z-octadecenoyl)-2-(7Z,10Z-hexadecadienoyl)-3-O-beta-D-galactosyl-sn-glycerol <=> 2 H+ + 1-(9Z-octadecenoyl)-2-(7Z,10Z,13Z-hexadecatrienoyl)-3-O-beta-D-galactosyl-sn-glycerol | EC 1.14.99.-; dG'0 2.0 +/- 0.5 kcal/mol (eQuilibrator)
45. rxn42085 | unnamed reaction | O2 + 2 H+ + 1-(9Z-octadecenoyl)-2-(7Z,10Z,13Z-hexadecatrienoyl)-3-O-beta-D-galactosyl-sn-glycerol + 2 Reduced-ferredoxins <=> 2 H2O + 1-(9Z,12Z-octadecadienoyl)-2-(7Z,10Z,13Z-hexadecatrienoyl)-3-O-beta-D-galactosyl-sn-glycerol + 2 Oxidized-ferredoxins | EC 1.14.19.23
46. rxn41129 | unnamed reaction | O2 + 2 H+ + 1-(9Z,12Z,15Z-octadecatrienoyl)-2-hexadecanoyl-3-O-beta-D-galactosyl-sn-glycerol + 2 Reduced-ferredoxins <=> 2 H2O + 1-(9Z,12Z,15Z-octadecatrienoyl)-2-(7Z-hexadecenoyl)-3-O-beta-D-galactosyl-sn-glycerol + 2 Oxidized-ferredoxins | EC 1.14.19.42
47. rxn42352 | unnamed reaction | O2 + 2 H+ + 1-(9Z-octadecenoyl)-2-(7Z,10Z-hexadecadienoyl)-3-O-beta-D-galactosyl-sn-glycerol + 2 Reduced-ferredoxins <=> 2 H2O + 1-(9Z-octadecenoyl)-2-(7Z,10Z,13Z-hexadecatrienoyl)-3-O-beta-D-galactosyl-sn-glycerol + 2 Oxidized-ferredoxins
48. rxn42999 | unnamed reaction | O2 + 2 H+ + 1-(9Z-octadecenoyl)-2-(7Z-hexadecenoyl)-3-O-beta-D-galactosyl-sn-glycerol, + 2 Reduced-ferredoxins <=> 2 H2O + 1-(9Z,12Z-octadecadienoyl)-2-(7Z-hexadecenoyl)-3-O-beta-D-galactosyl-sn-glycerol + 2 Oxidized-ferredoxins
49. rxn43839 | unnamed reaction | O2 + 2 H+ + 1-(9Z,12Z-octadecadienoyl)-2-(7Z-hexadecenoyl)-3-O-beta-D-galactosyl-sn-glycerol + 2 Reduced-ferredoxins <=> 2 H2O + 1-(9Z,12Z,15Z-octadecatrienoyl)-2-(7Z-hexadecenoyl)-3-O-beta-D-galactosyl-sn-glycerol + 2 Oxidized-ferredoxins
50. rxn43475 | unnamed reaction | O2 + 2 H+ + 1-(9Z,12Z-octadecadienoyl)-2-(7Z,10Z-hexadecadienoyl)-3-O-beta-D-galactosyl-sn-glycerol + 2 Reduced-ferredoxins <=> 2 H2O + 1-(9Z,12Z-octadecadienoyl)-2-(7Z,10Z,13Z-hexadecatrienoyl)-3-O-beta-D-galactosyl-sn-glycerol + 2 Oxidized-ferredoxins
51. rxn44177 | unnamed reaction | O2 + 2 H+ + 1-(9Z-octadecenoyl)-2-(7Z-hexadecenoyl)-3-O-beta-D-galactosyl-sn-glycerol, + 2 Reduced-ferredoxins <=> 2 H2O + 1-(9Z-octadecenoyl)-2-(7Z,10Z-hexadecadienoyl)-3-O-beta-D-galactosyl-sn-glycerol + 2 Oxidized-ferredoxins
52. rxn45657 | unnamed reaction | O2 + 2 H+ + 1-(9Z-octadecenoyl)-2-(7Z,10Z-hexadecadienoyl)-3-O-beta-D-galactosyl-sn-glycerol + 2 Reduced-ferredoxins <=> 2 H2O + 1-(9Z,12Z-octadecadienoyl)-2-(7Z,10Z-hexadecadienoyl)-3-O-beta-D-galactosyl-sn-glycerol + 2 Oxidized-ferredoxins
53. rxn47566 | unnamed reaction | O2 + 2 H+ + 1-(9Z,12Z-octadecadienoyl)-2-(7Z,10Z-hexadecadienoyl)-3-O-beta-D-galactosyl-sn-glycerol + 2 Reduced-ferredoxins <=> 2 H2O + 1-(9Z,12Z,15Z-octadecatrienoyl)-2-(7Z,10Z-hexadecadienoyl)-3-O-beta-D-galactosyl-sn-glycerol + 2 Oxidized-ferredoxins
54. rxn46095 | unnamed reaction | O2 + 2 H+ + 1-(9Z,12Z-octadecadienoyl)-2-(7Z-hexadecenoyl)-3-O-beta-D-galactosyl-sn-glycerol + 2 Reduced-ferredoxins <=> 2 H2O + 1-(9Z,12Z-octadecadienoyl)-2-(7Z,10Z-hexadecadienoyl)-3-O-beta-D-galactosyl-sn-glycerol + 2 Oxidized-ferredoxins
55. rxn48056 | unnamed reaction | O2 + 2 H+ + 1-(9Z,12Z-octadecadienoyl)-2-hexadecanoyl-3-O-beta-D-galactosyl-sn-glycerol + 2 Reduced-ferredoxins <=> 2 H2O + 1-(9Z,12Z-octadecadienoyl)-2-(7Z-hexadecenoyl)-3-O-beta-D-galactosyl-sn-glycerol + 2 Oxidized-ferredoxins
56. rxn48385 | unnamed reaction | O2 + 2 H+ + 1-(9Z,12Z-octadecadienoyl)-2-hexadecanoyl-3-O-beta-D-galactosyl-sn-glycerol + 2 Reduced-ferredoxins <=> 2 H2O + 1-(9Z,12Z,15Z-octadecatrienoyl)-2-hexadecanoyl-3-O-beta-D-galactosyl-sn-glycerol + 2 Oxidized-ferredoxins

Classes: Glycolipid Biosynthesis; Fatty Acid and Lipid Biosynthesis